EC 1.11.1.19: dye decolorizing peroxidase (BRENDA) (part 2 of 7)

Sugano, Y.; Ishii, Y.; Shoda, M. Role of H164 in a unique dye-decolorizing heme peroxidase DyP (2004), Biochem. Biophys. Res. Commun., 322, 126-132.
Organisms: Thanatephorus cucumeris
Protein: strain Dec 1
Substrates and products: 2,6-dimethoxyphenol + H2O2 + H+ -> ? (native DyP shows 9.3% activity, recombinant enzyme expressed in Escherichia coli shows 9.0% activity, and recombinant enzyme expressed in Aspergillus oryzae shows 8.1% activity compared to Reactive Blue 5); guaiacol + H2O2 + H+ -> ? (native DyP shows 9.2% activity, recombinant enzyme expressed in Escherichia coli shows 10% activity, and recombinant enzyme expressed in Aspergillus oryzae shows 6.0% activity compared to Reactive Blue 5); native and recombinant DyPs do not oxidize veratryl alcohol; Reactive Black 5 + H2O2 + H+ -> oxidized Reactive Black 5 + H2O (native DyP shows 1.0% activity, recombinant enzyme expressed in Escherichia coli shows 0.9% activity, and recombinant enzyme expressed in Aspergillus oryzae shows 1.0% activity compared to Reactive Blue 5); Reactive Blue 114 + H2O2 + H+ -> oxidized Reactive Blue 114 + H2O (native DyP shows 4.4% activity, recombinant enzyme expressed in Escherichia coli shows 2.4% activity, and recombinant enzyme expressed in Aspergillus oryzae shows 2.2% activity compared to Reactive Blue 5); Reactive Blue 19 + H2O2 + H+ -> oxidized Reactive Blue 19 + H2O (native DyP shows 119% activity, recombinant enzyme expressed in Escherichia coli shows 102% activity, and recombinant enzyme expressed in Aspergillus oryzae shows 101% activity compared to Reactive Blue 5); Reactive Blue 21 + H2O2 + H+ -> oxidized Reactive Blue 21 + H2O (native DyP shows 26% activity, recombinant enzyme expressed in Escherichia coli shows 32% activity, and recombinant enzyme expressed in Aspergillus oryzae shows 25% activity compared to Reactive Blue 5); Reactive Blue 5 + H2O2 + H+ -> oxidized Reactive Blue 5 + H2O (native DyP and recombinant enzymes expressed in Escherichia coli and Aspergillus oryzae show 100% activity); Reactive Orange 13 + H2O2 + H+ -> oxidized Reactive Orange 13 + H2O (native DyP shows 0.22% activity compared to Reactive Blue 5, recombinant enzymes expressed in Escherichia coli or in Aspergillus oryzae show no activity with Reactive Orange 13); Reactive Red 120 + H2O2 + H+ -> oxidized Reactive Red 120 + H2O (native DyP shows 0.96% activity, recombinant enzyme expressed in Escherichia coli shows 0.61% activity compared to Reactive Blue 5, and recombinant enzyme expressed in Aspergillus oryzae shows no activity with Reactive Red 120); Reactive Red 33 + H2O2 + H+ -> oxidized Reactive Red 33 + H2O (native DyP shows 2.3 activity, recombinant enzyme expressed in Escherichia coli shows 1.8% activity, and recombinant enzyme expressed in Aspergillus oryzae shows 2.2% activity compared to Reactive Blue 5)
Cofactors: heme
Specific activity: 0.058 µmol/min/mg (recombinant enzyme from crude extract, at 30°C, pH 3.2); 834 µmol/min/mg (recombinant enzyme after 14385fold purification, at 30°C, pH 3.2)
Post-translational modification: glycoprotein
Variants: H164A (the specific activity of the purified mutant is 99.8% lower than that of recombinant DyP expressed in Escherichia coli); H166A (the specific activity of the purified mutant is 95% lower than that of recombinant DyP expressed in Escherichia coli)
Molecular weight: 47000 Da (recombinant enzyme expressed in Escherichia coli, SDS-PAGE); 47460 Da (recombinant enzyme expressed in Escherichia coli, deduced from amino acid sequence); 50000 Da (recombinant enzyme expressed in Escherichia coli, gel filtration); 58000 Da (recombinant enzyme expressed in Aspergillus oryzae, gel filtration); 60000 Da (native enzyme, gel filtration)
pH optimum: 3.2
Thermal stability: 30-70 °C (recombinant DyP expressed in Escherichia coli does not lose its activity at 30°C and 40°C. The activity is loweres slightly to 83% of full activity after heating 1 h at 50°C. In contrast, the activity drastically declines at 60°C and 70°C. The residual activity is 4% and 10% of full activity after heating 2 h at 60°C and 15 min at 70°C, respectively. The activity of native DyP after 1 h heating at 60°C is 92% of full activity whereas that of recombinant DyPs expressed in Escherichia coli and Aspergillus oryzae are only 42%, and 44%, respectively)
Cloning: expressed in Escherichia coli BL21(DE3) cells and in Aspergillus oryzae strain RD005
Purification: ammonium sulfate precipitation, QAE-Toyopearl column chromatography, Mono Q column chromatography, Poros PE column chromatography, and Superdex 75 gel filtration
Names used: dye-decolorizing peroxidase; DyP

Sugano, Y.; Matsushima, Y.; Tsuchiya, K.; Aoki, H.; Hirai, M.; Shoda, M. Degradation pathway of an anthraquinone dye catalyzed by a unique peroxidase DyP from Thanatephorus cucumeris Dec 1 (2009), Biodegradation, 20, 433-440.
Organisms: Thanatephorus cucumeris
Protein: strain Dec 1
Substrates and products: Reactive Blue 5 + H2O2 + H+ -> 4-amino-2-((4-chloro-6-[(3-sulfophenyl)amino]-1,3,5-triazin-2-yl)amino)benzenesulfonic acid + 3-[(4-amino-6-chloro-1,3,5-triazin-2-yl)amino]benzenesulfonic acid + 4-amino-2-[(4-chloro-1,3,5-triazin-2-yl)amino]benzenesulfonic acid
Names used: DyP

Sugano, Y. DyP-type peroxidases comprise a novel heme peroxidase family (2009), Cell. Mol. Life Sci., 66, 1387-1403.
Organisms: Bacteroides thetaiotaomicron, Escherichia coli, Mycetinis scorodonius, Shewanella oneidensis, Thermus thermophilus HB8, Pleurotus ostreatus, Thanatephorus cucumeris
Protein: Q0VTU1 [Pleurotus ostreatus]; RSOLAG1IB_12149 (M5C6U3) (strain Dec 1) [Thanatephorus cucumeris]
Substrates and products: 2,6-dimethoxyphenol + H2O2 + H+ -> ? [Bacteroides thetaiotaomicron, Thermus thermophilus HB8]; 2,6-dimethoxyphenol + H2O2 + H+ -> oxidized 2,6-dimethoxyphenol + H2O [Escherichia coli, Shewanella oneidensis, Mycetinis scorodonius, Thanatephorus cucumeris, Pleurotus ostreatus]; guaiacol + H2O2 + H+ -> ? [Bacteroides thetaiotaomicron, Thermus thermophilus HB8]; guaiacol + H2O2 + H+ -> oxidized guaiacol + H2O [Escherichia coli, Shewanella oneidensis, Mycetinis scorodonius, Thanatephorus cucumeris, Pleurotus ostreatus]; Reactive Blue 5 + H2O2 + H+ -> 4-amino-2-((4-chloro-6-[(3-sulfophenyl)amino]-1,3,5-triazin-2-yl)amino)benzenesulfonic acid + 3-[(4-amino-6-chloro-1,3,5-triazin-2-yl)amino]benzenesulfonic acid + 4-amino-2-[(4-chloro-1,3,5-triazin-2-yl)amino]benzenesulfonic acid [Escherichia coli, Bacteroides thetaiotaomicron, Shewanella oneidensis, Thermus thermophilus HB8, Mycetinis scorodonius, Thanatephorus cucumeris]; Reactive Blue 5 + H2O2 + H+ -> 4-amino-2-([4-chloro-6-[(3-sulfophenyl)amino]-1,3,5-triazin-2-yl]amino)benzenesulfonic acid + 3-[(4-amino-6-chloro-1,3,5-triazin-2-yl)amino]benzenesulfonic acid + 4-amino-2-[(4-chloro-1,3,5-triazin-2-yl)amino]benzenesulfonic acid [Pleurotus ostreatus]
Cofactors: heme [Escherichia coli, Bacteroides thetaiotaomicron, Shewanella oneidensis, Thermus thermophilus HB8, Mycetinis scorodonius, Thanatephorus cucumeris, Pleurotus ostreatus]
Localisation: extracellular [Mycetinis scorodonius]; periplasm [Escherichia coli]
Post-translational modification: glycoprotein [Escherichia coli, Bacteroides thetaiotaomicron, Shewanella oneidensis, Thermus thermophilus HB8, Mycetinis scorodonius, Thanatephorus cucumeris, Pleurotus ostreatus]
Variants: H164A (DyP activity and heme binding are lost in the H164A mutant) [Pleurotus ostreatus]
Subunits: dimer [Escherichia coli, Shewanella oneidensis]; hexamer [Bacteroides thetaiotaomicron]; monomer (1 * 60000, gel filtration) [Thanatephorus cucumeris]; pentamer [Thermus thermophilus HB8]
Molecular weight: 57260 Da (calculated from amino acid sequence) [Pleurotus ostreatus]; 60000 Da (gel filtration) [Thanatephorus cucumeris]
Cloning: expressed in Escherichia coli and in Aspergillus oryzae [Thanatephorus cucumeris]
Purification: ammonium sulfate precipitation [Thanatephorus cucumeris]
Names used: dye-decolorizing peroxidase [Escherichia coli, Bacteroides thetaiotaomicron, Shewanella oneidensis, Thermus thermophilus HB8, Mycetinis scorodonius, Thanatephorus cucumeris, Pleurotus ostreatus]; DyP [Escherichia coli, Bacteroides thetaiotaomicron, Shewanella oneidensis, Thermus thermophilus HB8, Mycetinis scorodonius, Thanatephorus cucumeris, Pleurotus ostreatus]; TT1485 [Thermus thermophilus HB8]; tyrA [Shewanella oneidensis]; YcdB [Escherichia coli]

Sugano, Y.; Muramatsu, R.; Ichiyanagi, A.; Sato, T.; Shoda, M. DyP, a unique dye-decolorizing peroxidase, represents a novel heme peroxidase family: Asp171 replaces the distal histidine of classical peroxidases (2007), J. Biol. Chem., 282, 36652-36658.
Organisms: Thanatephorus cucumeris
Protein: RSOLAG1IB_12149 (M5C6U3) (strain Dec 1)
Substrates and products: 1-amino-2-sulfonyl-4-aminomethyl-9,10-anthraquinone + H2O2 + H+ -> ?
Cofactors: heme (DyP contains one heme with an iron at the center of the molecule)
Metals and ions: Iron (DyP contains one heme with an iron at the center of the molecule)
Specific activity: 0.2 µmol/min/mg (mutant enzyme D171N, at 30°C, pH not specified in the publication); 600 µmol/min/mg (wild type enzyme, at 30°C, pH not specified in the publication)
Post-translational modification: glycoprotein
Variants: D171N (the mutant displays 3000fold less enzymatic activity compared to the wild type DyP)
Molecular weight: 58000 Da (gel filtration)
Crystal structure: batch method, using 0.89 M ammonium sulfate, 0.92 M sodium chloride, at 10°C
Application: degradation (DyP is a promising enzyme for the decolorizing treatment of dye-contaminated water)
Names used: DyP

Shakeri, M.; Sugano, Y.; Shoda, M. Production of dye-decolorizing peroxidase (rDyP) from complex substrates by repeated-batch and fed-batch cultures of recombinant Aspergillus oryzae (2007), J. Biosci. Bioeng., 103, 129-134.
Organisms: Thanatephorus cucumeris
Protein: strain Dec 1, formerly Geothricum candidum Dec 1
Substrates and products: Reactive Blue 5 + H2O2 + H+ -> oxidized Reactive Blue 5 + H2O
Expression: down-regulated (similar average recombinant DyP productivities are observed in repeated-batch cultures using wheat bran powder and rice bran powder. Average recombinant DyP productivities in fed-batch cultures are slightly lower than those in repeated-batch cultures. The recombinant DyP production is affected by the addition of K2HPO4 in the repeated-batch and fed-batch cultures using wheat bran powder. Increase in phosphate does not enhance recombinant DyP production, rather rDyP activity decreases by the repeated-batch culture)
pH stability: 7 (recombinant DyP becomes inactivated at pH values above 7.0)
Cloning: expressed in Aspergillus oryzae strain RD005
Names used: dye-decolorizing peroxidase; DyP

Shakeri, M.; Sugano, Y.; Shoda, M. Stable repeated-batch production of recombinant dye-decolorizing peroxidase (rDyP) from Aspergillus oryzae (2008), J. Biosci. Bioeng., 105, 683-686.
Organisms: Thanatephorus cucumeris
Protein: strain Dec1, formerly Geotricum candidum Dec1
Substrates and products: Reactive Blue 5 + H2O2 + H+ -> oxidized Reactive Blue 5 + H2O; Remazol Brilliant Blue R + H2O2 + H+ -> oxidized Remazol Brilliant Blue R + H2O
Expression: up-regulated (high-level recombinant DyP activity in limitation of carbon and nitrogen sources is maintained stably for 26 cycles of repeated 1-day batches of Aspergillus oryzae pellets without any additional pH control)
pH optimum: 5 (recombinant enzyme)
pH stability: 7 (recombinant DyP is rapidly inactivated at pH values above 7.0)
Cloning: expressed in Aspergillus oryzae
Names used: dye-decolorizing peroxidase; DyP

Shimokawa, T.; Hirai, M.; Shoda, M.; Sugano, Y. Efficient dye decolorization and production of dye decolorizing enzymes by the basidiomycete Thanatephorus cucumeris Dec 1 in a liquid and solid hybrid culture (2008), J. Biosci. Bioeng., 106, 481-487.
Organisms: Thanatephorus cucumeris
Protein: strain Dec 1
Substrates and products: Acid Orange 7 + H2O2 + H+ -> oxidized Acid Orange 7 + H2O (100% decolorization rate after 10 days compared to Reactive Blue 114); Acid Red 27 + H2O2 + H+ -> oxidized Acid Red 27 + H2O (97.9% decolorization rate after 10 days compared to Reactive Blue 114); Acid Red 73 + H2O2 + H+ -> oxidized Acid Red 73 + H2O (100% decolorization rate after 10 days compared to Reactive Blue 114); Reactive Black 5 + H2O2 + H+ -> oxidized Reactive Black 5 + H2O (99.9% decolorization rate after 10 days compared to Reactive Blue 114); Reactive Blue 114 + H2O2 + H+ -> oxidized Reactive Blue 114 + H2O (100% decolorization rate after 10 days); Reactive Blue 182 + H2O2 + H+ -> oxidized Reactive Blue 182 + H2O (100% decolorization rate after 10 days compared to Reactive Blue 114); Reactive Blue 19 + H2O2 + H+ -> oxidized Reactive Blue 19 + H2O (100% decolorization rate after 10 days compared to Reactive Blue 114); Reactive Blue 21 + H2O2 + H+ -> oxidized Reactive Blue 21 + H2O (87.2% decolorization rate after 10 days compared to Reactive Blue 114); Reactive Blue 5 + H2O2 + H+ -> oxidized Reactive Blue 5 + H2O (98.7% decolorization rate after 10 days compared to Reactive Blue 114); Reactive Orange 13 + H2O2 + H+ -> oxidized Reactive Orange 13 + H2O (75.2% decolorization rate after 10 days compared to Reactive Blue 114); Reactive Red 120 + H2O2 + H+ -> oxidized Reactive Red 120 + H2O (92.9% decolorization rate after 10 days compared to Reactive Blue 114); Reactive Red 123 + H2O2 + H+ -> oxidized Reactive Red 123 + H2O (100% decolorization rate after 10 days compared to Reactive Blue 114); Reactive Red 187 + H2O2 + H+ -> oxidized Reactive Red 187 + H2O (100% decolorization rate after 10 days compared to Reactive Blue 114); Reactive Red 202 + H2O2 + H+ -> oxidized Reactive Red 202 + H2O (98.8% decolorization rate after 10 days compared to Reactive Blue 114); Reactive Red 225 + H2O2 + H+ -> oxidized Reactive Red 225 + H2O (100% decolorization rate after 10 days compared to Reactive Blue 114); Reactive Yellow 2 + H2O2 + H+ -> oxidized Reactive Yellow 2 + H2O (44.4% decolorization rate after 10 days compared to Reactive Blue 114)
Expression: biofilm formation is not essential for DyP activity; up-regulated (dye decolorizing peroxidase activity is 233fold higher in air-membrane surface bioreactor culture than in submerged culture)
Names used: DyP

Shimokawa, T.; Shoda, M.; Sugano, Y. Purification and characterization of two DyP isozymes from Thanatephorus cucumeris Dec 1 specifically expressed in an air-membrane surface bioreactor (2009), J. Biosci. Bioeng., 107, 113-115.
Organisms: Thanatephorus cucumeris
Protein: strain Dec 1
Substrates and products: 1-amino-2-sulfonyl-4-aminomethyl-9,10-anthraquinone + H2O2 + H+ -> ? (isozyme Dyp1 exhibits 77% relative activity, isozyme DyP2 exhibits 85% relative activity, and isozyme Dyp3 exhibits 150% relative activity compared to Reactive Blue 5); 2,6-dimethoxyphenol + H2O2 + H+ -> ? (isozyme Dyp1 exhibits 10% relative activity, isozyme DyP2 exhibits 11% relative activity, and isozyme Dyp3 exhibits 6.5% relative activity compared to Reactive Blue 5); guaiacol + H2O2 + H+ -> ? (isozyme Dyp1 exhibits 5.6% relative activity, isozyme DyP2 exhibits 6.6% relative activity, and isozyme Dyp3 exhibits 37% relative activity compared to Reactive Blue 5); isozymes DyP1, Dyp2 and Dyp3 do not oxidize veratryl alcohol and Reactive Red 202; Reactive Blue 19 + H2O2 + H+ -> oxidized Reactive Blue 19 + H2O (isozyme Dyp1 exhibits 94% relative activity, isozyme DyP2 exhibits 84% relative activity, and isozyme Dyp3 exhibits 160% relative activity compared to Reactive Blue 5); Reactive Blue 21 + H2O2 + H+ -> oxidized Reactive Blue 21 + H2O (isozyme Dyp1 exhibits 7.5% relative activity, isozyme DyP2 exhibits 9.6% relative activity, and isozyme Dyp3 exhibits 38% relative activity compared to Reactive Blue 5); Reactive Blue 5 + H2O2 + H+ -> oxidized Reactive Blue 5 + H2O (isozyme DyP1, Dyp2 and Dyp3 show 100% activity towards Reactive Blue 5); Reactive Red 123 + H2O2 + H+ -> oxidized Reactive Red 123 + H2O (isozyme Dyp1 exhibits 0.72% relative activity, isozyme DyP2 exhibits 1.4% relative activity, and isozyme Dyp3 exhibits 0.8% relative activity compared to Reactive Blue 5); Reactive Red 225 + H2O2 + H+ -> oxidized Reactive Red 225 + H2O (isozyme Dyp1 exhibits 8.2% relative activity, isozyme DyP2 exhibits 14% relative activity, and isozyme Dyp3 exhibits 9.9% relative activity compared to Reactive Blue 5)
Specific activity: 17.1 µmol/min/mg (unpurified supernatant, at pH 3.5 and 30°C); 261 µmol/min/mg (15.3fold purified isozyme Dyp2, at pH 3.5 and 30°C); 732 µmol/min/mg (42.8fold purified isozyme Dyp3, at pH 3.5 and 30°C)
Post-translational modification: glycoprotein
Molecular weight: 47000 Da (isozyme Dyp3, SDS-PAGE); 58000 Da (isozyme Dyp1 and isozyme Dyp2, SDS-PAGE)
pH optimum: 3.2 (isozymes Dyp1 and Dyp2); 3.6 (isozyme Dyp3)
Temperature optimum: 30 °C (isozymes Dyp1, Dyp2, and Dyp3)
pH stability: 2.5-5 (isozymes DyP1, DyP2 and DyP3 are completely inactivated at pH 2.5. Isozymes DyP1, DyP2 and DyP3 exhibit approximately 20% activity at pH 3.0. Isozymes DyP1 and Dyp2 show almost 100% activity at pH 3.5, isozyme DyP3 shows about 95% activity at pH 3.5. Isozyme DyP1 shows less than 50% activity at pH 4.0, isozymes DyP2 and Dyp3 show about 50% activity at pH 4.0. Isozymes Dyp1, DyP2 and Dyp3 show about 30% activity at pH 4.5 and about 20% activity at pH 5.0)
Thermal stability: 20-60 °C (the activity of isozyme DyP3 is less than that of isozymes DyP2 and DyP1 at 35°C and 40°C. Isozymes DyP1, DyP2 and DyP3 exhibit approximately 75% activity at 20°C and about 90% activity at 30°C. Isozyme DyP1 shows about 75% activity at 40°C, isozyme DyP2 shows about 85% activity at 40°C, and isozyme DyP3 shows about 50% activity at 40°C. Isozymes DyP1, DyP2 and DyP3 show about 10% activity at 50°C and are completely inactivated at 60°C)
Purification: butyl-Toyopearl column chromatography, Mono Q column chromatography, and Superdex 200 gel filtration
Names used: DyP1 (isozyme); DyP2 (isozyme); DyP3 (isozyme)

Lee, T.H.; Aoki, H.; Sugano, Y.; Shoda, M. Effect of molasses on the production and activity of dye-decolorizing peroxidase from Geotrichum candidum Dec1 (2000), J. Biosci. Bioeng., 89, 545-549.
Organisms: Thanatephorus cucumeris
Protein: strain Dec1, formerly Geotrichum candidum Dec1
Substrates and products: Reactive Blue 5 + H2O2 + H+ -> oxidized Reactive Blue 5 + H2O
Expression: down-regulated (complete inhibition of DyP activity by molasses molasses (containing approximately 33% sucrose (w/w), 6.5% glucose (w/w), 7.5% fructose (w/w) and 0.57 g/kg nitrogen) is observed at the concentration of 20 g /l); up-regulated (molasses (containing approximately 33% sucrose (w/w), 6.5% glucose (w/w), 7.5% fructose (w/w) and 0.57 g/kg nitrogen) at concentrations greater than 10 g/l increase the decolorization activity of the culture broth toward Reactive Blue 5 mainly because the amount of enzyme produced is enhanced. When the culture broth is diluted 25times, the dye-decolorizing activity is 7times as much as that of non-diluted culture broth)
Names used: dye-decolorizing peroxidase; DyP

Shakeri, M.; Shoda, M. Decolorization of an anthraquinone dye by the recombinant dye-decolorizing peroxidase (rDyP) immobilized on mesoporous materials (2008), J. Mol. Catal. B, 54, 42-49.
Organisms: Thanatephorus cucumeris
Protein: strain Dec 1, formerly Geotrichum candidum Dec 1
Substrates and products: Reactive Blue 5 + H2O2 + H+ -> oxidized Reactive Blue 5 + H2O; Remazol Brilliant Blue R + H2O2 + H+ -> oxidized Remazol Brilliant Blue R + H2O
Molecular weight: 58000 Da (gel filtration)
pH optimum: 4 (overall efficiency is maximum for immobilized recombinant DyP on AlSBA-15 at pH 4.0); 5 (overall efficiency is maximum for immobilized recombinant DyP on FSM-16 at pH 5.0)
pH stability: 3-6 (more than 90% of initial free recombinant DyP activity remains active after incubation in citrate buffered solution at pH 3.0-5.0 for 48 h. Adsorption yields of recombinant DyP immobilized on FSM-16 and AlSBA-15 increases as pH decreased from 6.0 to 3.0, however, the activity yield of immobilized recombinant DyP decreases with decreasing pH)
Oxidation stability: immobilized recombinant DyP has higher stability to H2O2 compared to free recombinant DyP. The stability of recombinant DyP immobilized on FSM-16 at pH 4.0 and on AlSBA-15 at pH 3.0 and 4 are similar to that of free recombinant DyP
Cloning: expressed in Aspergillus oryzae strain RD005
Purification: ammonium sulfate precipitation and butyl-Toyopearl column chromatography
Names used: dye-decolorizing peroxidase; DyP

Shakeri, M.; Shoda, M. Efficient decolorization of an anthraquinone dye by recombinant dye-decolorizing peroxidase (rDyP) immobilized in silica-based mesocellular foam (2010), J. Mol. Catal. B, 62, 277-281.
Organisms: Thanatephorus cucumeris
Protein: strain Dec 1, formerly Geotrichum candidum Dec 1
Substrates and products: Reactive Blue 5 + H2O2 + H+ -> oxidized Reactive Blue 5 + H2O; Remazol Brilliant Blue R + H2O2 + H+ -> oxidized Remazol Brilliant Blue R + H2O
Molecular weight: 58000 Da (gel filtration)
pH optimum: 5 (the overall efficiency of recombinant DyP immobilized in synthesized silica-based mesocellular foam reaches its maximum of 83% at pH 5.0)
pH stability: 3-6 (the adsorption yields of recombinant DyP immobilized in synthesized silica-based mesocellular foam increases as the pH decreased from 6.0 to 3.0, however, the activity yields of the immobilized recombinant DyP decreases with decreasing pH)
Stability: the activity of recombinant DyP immobilized in synthesized silica-based mesocellular foam drops by 6% and 12% at pH 3.0 andpH 4.0, respectively, while the activity decreases by 35% and 70% at pH 5.0 and pH 6.0 after daily leaching treatment
Cloning: expressed in Aspergillus oryzae strain RD005
Purification: ammonium sulfate precipitation and butyl-Toyopearl column chromatography
Names used: dye-decolorizing peroxidase; DyP

Zubieta, C.; Joseph, R.; Krishna, S.S.; McMullan, D.; Kapoor, M.; Axelrod, H.L.; Miller, M.D.; Abdubek, P.; Acosta, C.; Astakhova, T.; et al Identification and structural characterization of heme binding in a novel dye-decolorizing peroxidase, TyrA (2007), Proteins Struct. Funct. Bioinform., 69, 234-243.
Organisms: Shewanella oneidensis MR-1
Protein: SO_0740 (Q8EIU4)
Substrates and products: Reactive Blue 5 + H2O2 + H+ -> oxidized Reactive Blue 5 + H2O
Cofactors: heme
KM: 0.084 mM for Reactive Blue 5 (in 25 mM citrate buffer, pH 3.2, at 25°C)
kcat: 5.9 s-1 for Reactive Blue 5 (in 25 mM citrate buffer, pH 3.2, at 25°C)
Subunits: homodimer (2 * 000, SDS-PAGE)
Crystal structure: TyrA in complex with iron protoporphyrin (IX), hanging drop vapor diffusion method, using 0.1 M Tris pH 8.0, 5% (v/v) 2-propanol, 20% (w/v) polyethylene glycol 4000, and 1 mM hemin
Names used: dye-decolorizing peroxidase; DyP; tyrA

Faraco, V.; Piscitelli, A.; Sannia, G.; Giardina, P. Identification of a new member of the dye-decolorizing peroxidase family from Pleurotus ostreatus (2007), World J. Microbiol. Biotechnol., 23, 889-893.
Organisms: Pleurotus ostreatus
Protein: Q0VTU1
Cofactors: heme
Source tissue: mycelium
Molecular weight: 57260 Da (calculated from amino acid sequence)
Names used: dye-decolorizing peroxidase; DyP

Li, J.; Liu, C.; Li, B.; Yuan, H.; Yang, J.; Zheng, B. Identification and molecular characterization of a novel DyP-type peroxidase from Pseudomonas aeruginosa PKE117 (2012), Appl. Biochem. Biotechnol., 166, 774-785.
Organisms: Pseudomonas aeruginosa, Pseudomonas aeruginosa PKE117
Protein: D5LRR6 [Pseudomonas aeruginosa, Pseudomonas aeruginosa PKE117]
Substrates and products: 2,6-dimethoxyphenol + H2O2 + H+ -> ? (18.3% of the activity with Reactive Blue 5) [Pseudomonas aeruginosa, Pseudomonas aeruginosa PKE117]; Reactive Black 5 + H2O2 -> oxidized Reactive Black 5 + H2O (16.4% of the activity with Reactive Blue 5) [Pseudomonas aeruginosa, Pseudomonas aeruginosa PKE117]; Reactive Blue 19 + H2O2 -> oxidized Reactive Blue 5 + H2O (19% of the activity with Reactive Blue 5) [Pseudomonas aeruginosa, Pseudomonas aeruginosa PKE117]; Reactive Blue 5 + H2O2 -> phthalate + 2,2'-disulfonyl azobenzene + 3-[(4-amino-6-chloro-1,3,5-triazin-2-yl)amino]benzenesulfonate [Pseudomonas aeruginosa, Pseudomonas aeruginosa PKE117]; Vat Blue 6 + H2O2 -> oxidized Vat Blue 6 + H2O (5.1% of the activity with Reactive Blue 5) [Pseudomonas aeruginosa, Pseudomonas aeruginosa PKE117]
Cofactors: heme (enzyme displays typical heme absorbance of Soret band, with an Rz value of 1.18) [Pseudomonas aeruginosa]
Metals and ions: Al3+ (10 mM, 117% of initial activity) [Pseudomonas aeruginosa]; Co2+ (10 mM, 115% of initial activity) [Pseudomonas aeruginosa]; Zn2+ (10 mM, 122% of initial activity) [Pseudomonas aeruginosa]
Inhibitors (-): Fe3+ (10 mM, 33% residual activity) [Pseudomonas aeruginosa]
KM: 0.107 mM for Reactive Blue 5 (pH 3.5, 30°C) [Pseudomonas aeruginosa]
kcat: 0.0235 s-1 for Reactive Blue 5 (pH 3.5, 30°C) [Pseudomonas aeruginosa]
kcat/KM: 0.219 mM-1 s-1 for Reactive Blue 5 (pH 3.5, 30°C) [Pseudomonas aeruginosa]
Subunits: dimer (2 * 32000, SDS-PAGE) [Pseudomonas aeruginosa]
Molecular weight: 32000 Da (2 * 32000, SDS-PAGE) [Pseudomonas aeruginosa]; 64000 Da (gel filtration) [Pseudomonas aeruginosa]
pH optimum: 3.5 [Pseudomonas aeruginosa]
pI: 4.6 (calculated) [Pseudomonas aeruginosa]
pH stability: 4 (rapid loss of activity below) [Pseudomonas aeruginosa]; 6.5-7 (30 min, stable) [Pseudomonas aeruginosa]
Thermal stability: 60 °C (4 h, 83% residual activity) [Pseudomonas aeruginosa]; 70 °C (1 h, more than 70% residual activity) [Pseudomonas aeruginosa]
Cloning: expression in Escherichia coli [Pseudomonas aeruginosa]
Names used: DyP [Pseudomonas aeruginosa]

Salvachua, D.; Prieto, A.; Martinez, A.T.; Martinez, M.J. Characterization of a novel dye-decolorizing peroxidase (DyP)-type enzyme from Irpex lacteus and its application in enzymatic hydrolysis of wheat straw (2013), Appl. Environ. Microbiol., 79, 4316-4324.
Organisms: Irpex lacteus
Substrates and products: 2 2,6-dimethoxyphenol + 2 H2O2 -> coerulignone + 2 H2O; 2,2'-azino-bis(3-ethylbenzothiazoline-6-sulfonic acid) + H2O2 -> ? + H2O; Reactive Black 5 + H2O2 + H+ -> oxidized Reactive Black 5 + H2O; Reactive Blue 19 + H2O2 + H+ -> oxidized Reactive Blue 19 + H2O; veratryl alcohol + H2O2 + H+ -> veratraldehyde + H2O
Inhibitors (-): H2O2 (maximum relative activity at final H2O2 concentrations between 0.4 and 0.8 mM, activity then gradually drops off. A residual activity of 30% still remains at 12.5 mM H2O2, and the enzyme is completely inactivated in the presence of 50 mM H2O2)
KM: 0.0112 mM for Reactive Black 5 (pH 3.0, temperature not specified in the publication); 0.0135 mM for Reactive Blue 19 (pH 4.0, temperature not specified in the publication); 0.028 mM for 2,2'-azino-bis(3-ethylbenzothiazoline-6-sulfonic acid) (pH 3,0, temperature not specified in the publication); 0.0726 mM for 2,6-dimethoxyphenol (pH 3.0, temperature not specified in the publication); 0.0795 mM for H2O2 (pH 3.0, temperature not specified in the publication); 3.61 mM for veratryl alcohol (pH 2.0, temperature not specified in the publication)
kcat: 2.7 s-1 for veratryl alcohol (pH 2.0, temperature not specified in the publication); 11.9 s-1 for Reactive Black 5 (pH 3.0, temperature not specified in the publication); 70.9 s-1 for 2,6-dimethoxyphenol (pH 3.0, temperature not specified in the publication); 79.9 s-1 for Reactive Blue 19 (pH 4.0, temperature not specified in the publication); 224 s-1 for 2,2'-azino-bis(3-ethylbenzothiazoline-6-sulfonic acid) (pH 3,0, temperature not specified in the publication); 419 s-1 for H2O2 (pH 3.0, temperature not specified in the publication)
kcat/KM: 0.83 mM-1 s-1 for veratryl alcohol (pH 2.0, temperature not specified in the publication); 970 mM-1 s-1 for 2,6-dimethoxyphenol (pH 3.0, temperature not specified in the publication); 1100 mM-1 s-1 for Reactive Black 5 (pH 3.0, temperature not specified in the publication); 5300 mM-1 s-1 for H2O2 (pH 3.0, temperature not specified in the publication); 5900 mM-1 s-1 for Reactive Blue 19 (pH 4.0, temperature not specified in the publication)
Specific activity: 37.8 µmol/min/mg (substrate 2,2'-azino-bis(3-ethylthiazoline)-6-sulfonate, pH 5.0, temperature not specified in the publication)

Santos, A.; Mendes, S.; Brissos, V.; Martins, L. New dye-decolorizing peroxidases from Bacillus subtilis and Pseudomonas putida MET94: towards biotechnological applications (2014), Appl. Microbiol. Biotechnol., 98, 253-2065.
Organisms: Bacillus subtilis
Substrates and products: 2,2'-azino-bis(3-ethylbenzothiazoline-6-sulfonic acid) + H2O2 -> ? + H2O; Acid Blue 62 + H2O2 + H+ -> oxidized Acid Blue 62 + H2O; guaiacol + H2O2 + H+ -> oxidized guaiacol + H2O; Mordant Black 9 + H2O2 + H+ -> oxidized Mordant Black 9 + H2O; poor activity with Mn2+, no substrates: Fe2+, syringaldehyde, acettosyringone, veratryl alcohol; Reactive Blue 5 + H2O2 + H+ -> oxidized Reactive Blue 5 + H2O
Cofactors: heme (enzyme shows the typical Soret band, heme content is 0.5 mol per mol of protein)
KM: 0.009 mM for H2O2 (pH 4, 25°C); 0.157 mM for Reactive Blue 5 (pH 4, 25°C); 0.166 mM for 2,2'-azino-bis(3-ethylbenzothiazoline-6-sulfonic acid) (pH 4, 25°C); 0.385 mM for Mordant black 9 (pH 4, 25°C); 0.444 mM for Acid Blue 62 (pH 4, 25°C); 0.499 mM for guaiacol (pH 4, 25°C)
kcat/KM: 0.3 mM-1 s-1 for guaiacol (pH 4, 25°C); 10 mM-1 s-1 for Mordant black 9 (pH 4, 25°C); 20 mM-1 s-1 for Acid Blue 62 (pH 4, 25°C); 50 mM-1 s-1 for Reactive Blue 5 (pH 4, 25°C); 2000 mM-1 s-1 for H2O2 (pH 4, 25°C)
Subunits: monomer (1 * 48000, SDS-PAGE)
Molecular weight: 48000 Da (gel filtration)
Temperature optimum: 20-30 °C
Cloning: expression in Escherichia coli

Sezer, M.; Santos, A.; Kielb, P.; Pinto, T.; Martins, L.O.; Todorovic, S. Distinct structural and redox properties of the heme active site in bacterial dye decolorizing peroxidase-type peroxidases from two subfamilies: resonance Raman and electrochemical study (2013), Biochemistry, 52, 3074-3084.
Organisms: Bacillus subtilis
Crystal structure: resonance Raman and electrochemical study. In solution, enzyme shows a heterogeneous spin population, with the six-coordinated low-spin state being the most populated. The poor catalytic activity of BsDyP is ascribed to the presence of a catalytically incompetent six-coordinated low-spin population. The spin population is sensitively dependent on the pH, temperature, and physical, i.e., solution versus crystal versus immobilized, state of the enzymes. The redox potential for the Fe2+/Fe3+ couple is -40 mV at pH 7.6, which is substantially more positive than those reported for the majority of other peroxidases

Wang, L.; Chang, A.; Yuan, W.; Bai, F. Recombinant expression, purification and characterization of a novel DyP-type peroxidase in Escherichia coli (2013), Chin. J. Biotechnol., 29, 772-784.
Organisms: Zymomonas mobilis, Zymomonas mobilis ATCC 31821
Protein: ZMO1573 (Q5NM63) [Zymomonas mobilis, Zymomonas mobilis ATCC 31821]
Substrates and products: 2,2'-azino-bis(3-ethylbenzothiazoline-6-sulfonic acid) + H2O2 + H+ -> ? + H2O [Zymomonas mobilis, Zymomonas mobilis ATCC 31821]
Cofactors: heme (enzyme shows the typical Soret band) [Zymomonas mobilis]
Subunits: trimer (3 * 36000, SDs-PAGE) [Zymomonas mobilis]
Molecular weight: 36000 Da (3 * 36000, SDs-PAGE) [Zymomonas mobilis]; 108000 Da (PAGE) [Zymomonas mobilis]
Cloning: expression in Escherichia coli [Zymomonas mobilis]
Purification: recombinant protein [Zymomonas mobilis]

Yoshida, T.; Tsuge, H.; Konno, H.; Hisabori, T.; Sugano, Y. The catalytic mechanism of dye-decolorizing peroxidase DyP may require the swinging movement of an aspartic acid residue (2011), FEBS J., 278, 2387-2394.
Organisms: Bjerkandera adusta
Protein: dyp (Q8WZK8)
Crystal structure: structures of native enzyme, the D171N mutant, the native enzyme complexed with cyanide, and the D171N mutant associated with cyanide, to 1.4 A, 1.42 A, 1.45 and 1.4 A resolution, respectively. Structures contain four amino acids forming the binding pocket for hydrogen peroxide, and they are remarkably conserved in this family. The structures show that OD2 of Asp171 accepts a proton from hydrogen peroxide in compound I formation, and that OD2 can swing to the appropriate position in response to the ligand for heme iron
Cloning: expression in Aspergillus oryzae